Ubiquitylation in immune defence and pathogen evasion
The role of ubiquitylation in immune defence and pathogen evasion. Xiaomo Jiang, et al. Nat Rev Immunol. ;12(1):10.1038/nri3111. PMC3864900, F3

a | Nucleotide-binding oligomerization domain protein 2 (NOD2) detects bacterial peptidoglycans and triggers the ubiquitylation of receptor-interacting protein 2 (RIP2), which leads to the activation of the mitogen-activated protein kinase (MAPK) cascade and nuclear factor-κB (NF-κB). b | In the retinoic acid-inducible gene I (RIG-I)-mediated pathway that senses viral RNA, K63-linked polyubiquitylation and the E3 ligases triparite motif-containing protein 25 (TRIM25) and riplet are important for RIG-I activation. RIG-I transduces the signal to mitochondrial antiviral signalling protein (MAVS) on mitochondria, and this induces the activation of the IκB kinase (IKK) and TANK-binding kinase 1 (TBK1) complexes through NF-κB essential modulator (NEMO). Ubiquitylation of NEMO and TBK1 by TRIM23 and mindbomb (MIB) proteins, respectively, has been suggested to mediate TBK1 activation. IKK and TBK1 activate NF-κB and interferon regulatory factors (IRFs) to induce the transcription of pro-inflammatory cytokines and type I interferons (IFNs), respectively. c | Activation of the stimulator of interferon genes (STING)-mediated pathways that sense intracellular DNA also involves ubiquitylation (for example, by TRIM56). cIAP, cellular inhibitor of apoptosis protein; ER, endoplasmic reticulum; TANK, TRAF family member-associated NF-κB activator.

Automatic matches of the figure's words to Homo sapiens gene names (unchecked): TRIM25, NOD2, TRIM56, TRIM23, TBK1, TANK, MIB1, MIB2, IRF3
